Telomeres: protecting chromosomes against genome instability
Telomeres: protecting chromosomes against genome instability. Roderick J. O’Sullivan, et al. Nat Rev Mol Cell Biol. ;11(3):171-181. PMC2842081, F3

When telomeres lose protection, either due to extensive loss of TTAGGG repeats or due to loss of protective factors such as TRF2 and POT1, they are recognized as damage in a pathway that depends on the MRN complex and the AT kinase. Next the G overhang is lost, then the chromatin structure changes and 53BP1 is recruited to allow for greater mobility, which facilitates NHEJ dependent covalent fusion of chromosome ends. In the absence of the p53 and pRb dependent tumor suppressor pathways cells containing nuclei with fused chromosome ends continue to cycle. When the fused chromosomes pass through mitosis they break randomly, leading to unequal distribution of genetic material in the daughter cells. These fusion-breakage-bridge cycles continue through the following cell divisions, leading to multiple non-reciprocal translocations and genome instability.
